Organism: Homo sapiens

Regulation collected from pathway and interaction resources:
- ATM (Serine-protein kinase ATM) acts on [this gene product] [SPIKE; PMID 17525332]
- GSK3B (Glycogen synthase kinase-3 beta) inhibits [this gene product] [HPRD, PhosphoPoint, PhosphoSite, SIGNOR, iPTMnet, phosphoELM; PMID 15005626]
- ILK (Scaffold protein ILK) activates [this gene product] [PhosphoNetworks, PhosphoSite, SIGNOR, iPTMnet, phosphoELM; PMID 15299025]
- AR (Androgen receptor) regulates transcription of [this gene product] [HTRIdb; PMID 20610535]
- Phosphorylation at Thr159 by GSK3B [KEA, phosphoELM; PMID 15005626]
- Phosphorylation at Ser753 by ILK [PhosphoSite, phosphoELM]
- Phosphorylation at Thr869 by GSK3B [HPRD, PhosphoSite, phosphoELM]
- Phosphorylation at Ser1906 by ILK [PhosphoSite, SIGNOR; PMID 15299025]
- Phosphorylation at Thr2022 by GSK3B [PhosphoSite, SIGNOR; PMID 15005626]
- Binding partners, no direction known: APLP1 [HPRD, SPIKE; PMID 16169070]; BTF3 [BioGRID, HINT, Lit-BM-17; PMID 10982809, 21203952, 20214399, 33961781, 35201867, 35271311]; CCDC90B [HPRD, SPIKE; PMID 16169070]; FADD [BioGRID, HPRD; PMID 24901053, 12684039]; FUNDC2 [HPRD, SPIKE; PMID 16169070]; IGSF21 [HPRD, SPIKE; PMID 16169070, 17145710]; JUN [HINT, HPRD, Lit-BM-17; PMID 25609649, 9488446]; LRIF1 [HPRD, SPIKE; PMID 16169070]; SRP54 [HINT, SPIKE; PMID 35201867, 16239928]; TBP [HPRD, SPIKE; PMID 8835540, 16713569]; ZHX1 [HPRD, SPIKE; PMID 16169070, 16713569]

Intercellular roles and location: intracellular

Target: NACA
Identifier: E9PAV3
Protein name: Nascent polypeptide-associated complex subunit alpha, muscle-specific form